Ortholog: WW domain-binding protein 4
KEGG ortholog K13220
Symbol: WBP4, FBP21

Diseases:
* Neurodevelopmental disorder with hypotonia, feeding difficulties, facial dysmorphism, and brain abnormalities (H02998)

Functional classification:
* KEGG Orthology (KO) > Brite Hierarchies > Protein families: genetic information processing > Spliceosome
* Spliceosome > Other splicing related proteins > Spliceosome associated proteins (SAPs) > Other SAPs

Genes in model organisms:
* Homo sapiens (human): WBP4
* Mus musculus (house mouse): Wbp4
* Drosophila melanogaster (fruit fly): CG4291
* Caenorhabditis elegans (nematode): wbp-4
* Arabidopsis thaliana (thale cress): AT1G49590
* Rattus norvegicus (rat): Wbp4
* Danio rerio (zebrafish): wbp4
* Oryza sativa japonica (Japanese rice): 4340481

References:
* Bedford MT et al. WW domain-mediated interactions reveal a spliceosome-associated protein that binds a third class of proline-rich motif: the proline glycine and methionine-rich motif. Proc Natl Acad Sci U S A 95:10602-7 (1998) PMID:9724750
* Huang X et al. Structure and function of the two tandem WW domains of the pre-mRNA splicing factor FBP21 (formin-binding protein 21). J Biol Chem 284:25375-87 (2009) doi:10.1074/jbc.M109.024828
